flavanone 7-O-glucoside 2''-O-beta-L-rhamnosyltransferase
EC 2.4.1.236
Class: Transferases > Glycosyltransferases > Hexosyltransferases
Systematic name: UDP-beta-L-rhamnose:flavanone-7-O-glucoside 2''-O-alpha-L-rhamnosyltransferase
Also called: UDP-rhamnose:flavanone-7-O-glucoside-2''-O-rhamnosyltransferase; 1->2 UDP-rhamnosyltransferase; UDP-L-rhamnose:flavanone-7-O-glucoside 2''-O-beta-L-rhamnosyltransferase

Reaction
UDP-beta-L-rhamnose + a flavanone 7-O-beta-D-glucoside = UDP + a flavanone 7-O-[alpha-L-rhamnosyl-(1->2)-beta-D-glucoside]

Reactions in KEGG
Apigenin 7-O-beta-D-glucoside + UDP-L-rhamnose <=> Apigenin 7-O-neohesperidoside + UDP (R06826)
Luteolin 7-O-beta-D-glucoside + UDP-L-rhamnose <=> Scolymoside + UDP (R06829)
Naringenin 7-O-beta-D-glucoside + UDP-L-rhamnose <=> Naringin + UDP (R06820)
UDP-L-rhamnose + Flavanone 7-O-beta-D-glucoside <=> UDP + Flavanone 7-O-[alpha-L-rhamnosyl-(1->2)-beta-D-glucoside] (R07337)
Hesperetin 7-O-glucoside + UDP-L-rhamnose <=> Neohesperidin + UDP (R08022)

Substrates
UDP-beta-L-rhamnose; flavanone 7-O-beta-D-glucoside

Products
UDP; flavanone 7-O-[alpha-L-rhamnosyl-(1->2)-beta-D-glucoside]

Pathways
Flavonoid biosynthesis (map00941)
Flavone and flavonol biosynthesis (map00944)
Metabolic pathways (map01100)

Comment
Acts on the 7-O-glucoside of naringenin and hesperetin, also the flavone 7-O-glucosides of luteolin and apigenin.

Orthologs
flavanone 7-O-glucoside 2''-O-beta-L-rhamnosyltransferase (C12RT1, K13080)

History
EC 2.4.1.236 created 2004

References
Bar-Peled M et al. UDP-rhamnose:flavanone-7-O-glucoside-2''-O-rhamnosyltransferase. Purification and characterization of an enzyme catalyzing the production of bitter compounds in citrus. J Biol Chem 266:20953-9 (1991) PMID:1939145
